Reaction: formate + butylamine = N-butylformamide
Not balanced or not checked.

The same reaction in each source database:
- SABIO-RK: N-Butylformamide = Formate + Butylamine

Names: N-substituted formamide deformylase
EC numbers: 3.5.1.91 (N-substituted formamide deformylase)
Source identifiers: SABIO-RK 8364
MetaNetX MNXR144475
